Pathway: IMP biosynthesis via de novo pathway
Organism: Rhodopseudomonas palustris (strain TIE-1)

Class: Purine metabolism

Sub-pathway: 5-amino-1-(5-phospho-D-ribosyl)imidazole from N(2)-formyl-N(1)-(5-phospho-D-ribosyl)glycinamide
Step 1 of 2: Phosphoribosylformylglycinamidine synthase subunit PurL, gene purL (Rpal_1786), UniProt B3Q7H9, EC 6.3.5.3
  N(2)-formyl-N(1)-(5-phospho-beta-D-ribosyl)glycinamide + L-glutamine + ATP + H2O = 2-formamido-N(1)-(5-O-phospho-beta-D-ribosyl)acetamidine + L-glutamate + ADP + phosphate + H(+) [RHEA:17129]
  Location: Cytoplasm
  Evidence for the pathway: by sequence model
